dTDP-2,6-dideoxy-D-kanosamine (cpd18013) in ModelSEED biochemistry

formula C16H26N3O13P2, charge -1; SMILES Cc1cn([C@H]2C[C@H](O)[C@@H](COP(=O)([O-])OP(=O)([O-])O[C@@H]3C[C@@H]([NH3+])[C@H](O)[C@@H](C)O3)O2)c(=O)[nH]c1=O; InChIKey CEQVCLWWGAYCPR-JANNVIMPSA-M

Synonyms: dTDP-(3-amino-2,3,6-trideoxy-alpha-D-arabino-hexopyranosyl) ester

KEGG C18030

Formed in:
- dTDP-D-angolosamine => dTDP-2,6-dideoxy-D-kanosamine (rxn15870)
Consumed in:
- dTDP-2,6-dideoxy-D-kanosamine => dTDP-3-oxo-2,6-dideoxy-D-glucose (rxn15869)